MNXR194381: reaction in the MetaNetX namespace

Reaction: preaustinoid A + A + H2O = AH2 + protoaustinoid B + O2
Not balanced or not checked.
Compounds:
- preaustinoid A (MNXM108188; chebi:69023), C26H36O6, charge 0, SMILES C=C1[C@@]2(C)C[C@H]3[C@]4(C)CCC(=O)C(C)(C)[C@H]4CC[C@]3(C)[C@]1(C(=O)OC)C(=O)[C@@](C)(O)C2=O
- A (MNXM35; chebi:13193), H4*, charge 0, SMILES [H][*]([H])([H])[H]
- H2O (WATER; mnx:WATER), H2O, charge 0, SMILES [H]O[H]
- AH2 (MNXM1105763; chebi:17499), H4*, charge 0, SMILES [H][*]([H])([H])[H]
- protoaustinoid B (MNXM1119446; chebi:156380), C26H36O5, charge 0, SMILES C=C1[C@@]2(C)C[C@H]3[C@]4(C)CCC(=O)C(C)(C)[C@H]4CC[C@]3(C)[C@]1(C(=O)OC)C(=O)[C@H](C)C2=O
- O2 (MNXM735438; chebi:15379), O2, charge 0, SMILES O=O

The same reaction in each source database:
- Rhea 65180: protoaustinoid B + AH2 + O2 = preaustinoid A + A + H2O
